FMP27 (SGD:S000004446)
GO-CAM causal activity model. Organism: Saccharomyces cerevisiae S288C.

Annotated activities:
- FMP27 has no recorded molecular function [GO_REF:0000015]
- FMP27 acts causally upstream of or within sterol homeostasis [PMID 41746219]
Other statements:
- FMP27 (active in endoplasmic reticulum) [PMID 41746219]
- FMP27 (located in mitochondrion) [PMID 16823961]